Curated chemical-gene interactions, Comparative Toxicogenomics Database
Organism: Homo sapiens

The compound affects the expression of mRNA:
- ACD, ACO2, ATF2, ATP6V0A1, CBX6, CLSTN3, CNNM3, COL6A1, CRMP1, DST, DUSP3, ECE2, ECSIT, EEIG1, EHD1, GPX1, GRK6, HPN, IKBKB, ITM2C, KLHDC3, L3MBTL4, LASP1, LTBR, MAP3K11, MRPL54, NARF, NDUFV1, PARVB, PCK2, PCNX3, PIGU, PLG, PMVK, POLL, PPM1B, PRKCZ, RAP2A, RPUSD1, SCARB1, SEMA5A, SHC1, SLC25A1, SRRT, STX17, TAOK2, TBX1, TEAD3, TREX1, TSC22D4, TXNRD2, UBE2S, VPS4A, WWP2, ZFTRAF1 (PMID 17222674)

The compound results in increased expression of protein:
- GSR, NOS1, SOD2 (PMID 21215776)
- NQO1, TXNRD1 (PMID 22807314)
- GPX1 (PMID 16632112)
- GSTP1 (PMID 18676679)
- TXNRD2 (PMID 31585128)

The compound results in increased expression of mRNA:
- GCLC, NQO1, TXNRD1 (PMID 22807314)
- EGFR, TP53 (PMID 17205524)
- GPX1 (PMID 16632112)
- GSTP1 (PMID 18676679)

The compound affects the expression of protein:
- CFL2, HSPE1, NME6, SSBP1 (PMID 18444160)

The compound results in decreased activity of protein:
- AR (PMID 16239064)
- TP53 (PMID 17100737)

The compound results in increased activity of protein:
- CASP3 (PMID 21215776)
- GPX1 (PMID 16632112)

The compound affects the localization of protein:
- FUS (PMID 31585128)
- SOD1 (PMID 21215776)

The compound results in decreased expression of protein:
- KLK3 (PMID 17205524)
- SOD1 (PMID 31585128)

The compound results in decreased phosphorylation of protein:
- MAPK1, MAPK3 (PMID 21215776)

The compound results in decreased methylation of promoter:
- GSTP1 (PMID 18676679)

The compound results in increased phosphorylation of protein:
- RELA (PMID 21215776)

The compound results in increased glutathionylation of protein:
- TUBA4A (PMID 31585128)

Interactions in context:
- AR protein promotes the reaction [the compound results in decreased expression of KLK3 protein] (PMID 17205524)
- AR protein promotes the reaction [the compound results in increased expression of TP53 mRNA] (PMID 17205524)
- [SOD2 protein polymorphism affects the susceptibility to the compound analog] which affects the expression of CAT mRNA (PMID 28495429)
- the compound inhibits the reaction [mono-(2-ethylhexyl)phthalate results in increased activity of CDKN1A protein] (PMID 21515331)
- the compound inhibits the reaction [Lipopolysaccharides results in increased expression of CXCL8 mRNA] (PMID 14572605)
- the compound inhibits the reaction [Lipopolysaccharides results in increased secretion of CXCL8 protein] (PMID 14572605)
- the compound inhibits the reaction [Peroxynitrous Acid results in increased expression of CXCL8 mRNA] (PMID 14572605)
- the compound inhibits the reaction [Peroxynitrous Acid results in increased expression of CXCL8 protein] (PMID 14572605)
- the compound inhibits the reaction [Lipopolysaccharides affects the localization of and affects the activity of FOS protein] (PMID 14572605)
- the compound inhibits the reaction [Peroxynitrous Acid affects the localization of and affects the activity of FOS protein] (PMID 14572605)
- the compound promotes the reaction [TUBA4A protein binds to FUS protein] (PMID 31585128)
- [SOD2 protein polymorphism affects the susceptibility to the compound analog] which affects the expression of GPX1 mRNA (PMID 28495429)
- the compound inhibits the reaction [Mercuric Chloride results in increased expression of HSPA1A mRNA] (PMID 16324719)
- the compound inhibits the reaction [Spermine results in increased activity of MAPK8 protein] (PMID 20121705)
- the compound inhibits the reaction [Spermine results in increased activity of NOS2 protein] (PMID 20121705)
- the compound inhibits the reaction [Lipopolysaccharides affects the localization of and affects the activity of RELA protein] (PMID 14572605)
- the compound inhibits the reaction [Peroxynitrous Acid affects the localization of and affects the activity of RELA protein] (PMID 14572605)
- SLC3A1 protein results in increased uptake of the compound (PMID 18845132)
- [SOD2 protein polymorphism affects the susceptibility to the compound analog] which affects the expression of SOD1 mRNA (PMID 28495429)
- SOD2 protein polymorphism affects the susceptibility to the compound analog (PMID 28495429)
- [SOD2 protein polymorphism affects the susceptibility to the compound analog] which affects the expression of SOD2 mRNA (PMID 28495429, 28495429)
- the compound promotes the reaction [TUBA4A protein binds to TIA1 protein] (PMID 31585128)
- the compound inhibits the reaction [mono-(2-ethylhexyl)phthalate results in increased activity of TP53 protein] (PMID 21515331)
- TUBA4A mutant form results in increased abundance of [the compound binds to Selenium] (PMID 28478440)
- the compound inhibits the reaction [Zinc binds to XPA protein] (PMID 15265038)

Effects on cell and tissue processes:
- 2-(4-morpholinyl)-8-phenyl-4H-1-benzopyran-4-one inhibits the reaction [the compound results in increased apoptotic process], in Lung, Cell Line, Tumor (PMID 20680277)
- 3-methyladenine inhibits the reaction [the compound results in increased apoptotic process], in Lung, Cell Line, Tumor (PMID 20680277)
- Acetylcysteine inhibits the reaction [the compound results in increased apoptotic process], in Lung, Cell Line, Tumor (PMID 20680277)
- PI103 inhibits the reaction [the compound results in increased apoptotic process], in Lung, Cell Line, Tumor (PMID 20680277)
- [the compound results in increased abundance of Reactive Oxygen Species] which results in increased apoptotic process, in Lung, Cell Line, Tumor (PMID 20680277)
- the compound results in increased apoptotic process, in Lung, Cell Line, Tumor (PMID 20680277)
- Sirolimus inhibits the reaction [the compound results in increased apoptotic process], in Lung, Cell Line, Tumor (PMID 20680277)
- Wortmannin inhibits the reaction [the compound results in increased apoptotic process], in Lung, Cell Line, Tumor (PMID 20680277)
- [arsenite co-treated with the compound] results in decreased cellular metabolic process, in Hepatocytes, Cell Line (PMID 34678219)
- [SOD2 protein polymorphism affects the susceptibility to the compound analog] which affects cellular response to DNA damage stimulus, in Erythrocytes (PMID 28495429)
- the compound affects glutathione biosynthetic process, in Bronchi, Epithelial Cells, Cell Line (PMID 22807314)
- [SOD2 protein polymorphism affects the susceptibility to the compound analog] which affects glutathione peroxidase activity, in Erythrocytes (PMID 28495429)
- the compound results in decreased histone H3 acetylation, in Prostate, Cell Line, Tumor (PMID 25321483)
- the compound results in decreased histone H3 acetylation, in Lung, Cell Line, Tumor (PMID 25321483)
- the compound results in decreased histone H3 acetylation, in Lymphoid Progenitor Cells, Cell Line, Tumor (PMID 25321483)
- the compound results in decreased histone H3 acetylation, in MCF-7 Cells (PMID 25321483)
- [SOD2 protein polymorphism affects the susceptibility to the compound analog] which affects lipid catabolic process, in Erythrocytes (PMID 28495429)
- the compound results in decreased membrane lipid catabolic process, in Blood Platelets (PMID 3979075)
- the compound analog results in decreased metabolic process, in Erythrocytes, Mitochondria (PMID 28495429)
- the compound affects mitochondrion localization, in Neurons, Cell Line, Tumor (PMID 31585128)
- [SOD2 protein polymorphism affects the susceptibility to the compound analog] which affects necrotic cell death, in Erythrocytes (PMID 28495429)
- the compound results in decreased neuron projection extension, in Neurons, Cell Line, Tumor (PMID 31585128)
- [SOD2 protein polymorphism affects the susceptibility to the compound analog] which affects protein oxidation, in Erythrocytes (PMID 28495429)
- the compound results in increased reactive oxygen species biosynthetic process, in Neurons, Cell Line, Tumor (PMID 31585128)
- [the compound results in increased reactive oxygen species biosynthetic process] which results in increased abundance of Reactive Oxygen Species, in Neurons, Cell Line, Tumor (PMID 31585128)
- [SOD2 protein polymorphism affects the susceptibility to the compound analog] which affects reactive oxygen species biosynthetic process, in Erythrocytes (PMID 28495429)
- the compound results in increased reactive oxygen species metabolic process, in Bronchi, Epithelial Cells, Cell Line (PMID 22807314)
- [SOD2 protein polymorphism affects the susceptibility to the compound analog] which affects superoxide anion generation, in Erythrocytes (PMID 28495429)
- [SOD2 protein polymorphism affects the susceptibility to the compound analog] which affects superoxide dismutase activity, in Erythrocytes (PMID 28495429)
- [SOD2 protein polymorphism affects the susceptibility to the compound analog] which affects thioredoxin-disulfide reductase activity, in Erythrocytes (PMID 28495429)

Compound: Selenomethionine (MeSH D012645)
